PCGF3 (polycomb group ring finger 3)
Signalling relations curated in SPIKE. Organism: Homo sapiens.

- Interacts with: UBE2C (Y2H) [PMID 19549727]